Richards2016 - Genome-scale metabolic reconstruction of Methanococcus maripaludis (iMR539) (BioModels BIOMD0000001099): Glutathione Biosynthesis
Organism: Methanococcus maripaludis
2 reactions and 2 genes.

1. L-Glutamate:L-cysteine gamma-ligase (ADP-forming) (rxn00646[c0]), EC 6.3.2.2
   ATP + L-Glutamate + L-Cysteine => H+ + Phosphate + ADP + gamma-Glutamylcysteine  (cytosol)
   Genes: MMP0437

2. gamma-L-Glutamyl-L-cysteine:glycine ligase (ADP-forming) (rxn00351[c0]), EC 6.3.2.3
   ATP + Glycine + gamma-Glutamylcysteine => H+ + Phosphate + ADP + GSH  (cytosol)
   Genes: MMP1600

Genes: MMP1600, MMP0437